Operon: azuCR
Species: Escherichia coli K-12 MG1655
Database: RegulonDB 14.5
Location: 1987843-1988001, reverse strand
Promoter sequences: the transcription start is the capital letter

Genes in order:
1. azuC (b4663): small regulatory membrane protein AzuC
2. azuR (b4434): small regulatory RNA AzuR

Transcription units:
- azuC, azuR, from promoter azuCp (sigma70), start 0 from azuR, sequence tttatgtgatttgtatcacataaagattgatttttgtgatggttgtcatattataagcgcAaagacaataacacctgtata; repressed by CRP-cyclic-AMP, FnrS. Strong evidence, PMID 19734316, 35239434.
